gluconeogenesis I

Organism: Escherichia coli K-12 MG1655
Source: EcoCyc 27.1

Steps:
1. glycerone phosphate <=> D-glyceraldehyde 3-phosphate (EC 5.3.1.1; TRIOSEPISOMERIZATION-RXN)
   enzyme: triose-phosphate isomerase, encoded by tpiA (b3919); inhibited by 2-phosphoglycolate (competitive); Km D-glyceraldehyde 3-phosphate 1030 µM; kcat D-glyceraldehyde 3-phosphate 8700 /s, D-glyceraldehyde 3-phosphate 9000 /s; evidence: experimental, PMID 8309937, 25068617, 9442062. Note: S-phenyl-p-toluenethiosulfonate and methyl metanethiosulfonate are not inhibitors of the E. coli enzyme [PMID 8898895].
   follows step 11
2. (S)-malate + NAD+ <=> H+ + oxaloacetate + NADH (EC 1.1.1.37; MALATE-DEH-RXN)
   enzyme: malate dehydrogenase, encoded by mdh (b3236); Km (S)-malate 2600 µM, NAD+ 260 µM, NADH 61 µM, oxaloacetate 40 µM, oxaloacetate 49 µM, oxaloacetate 56 µM; kcat oxaloacetate 931 /s; evidence: experimental, PMID 2993232, 7647229
3. oxaloacetate + ATP <=> CO2 + phosphoenolpyruvate + ADP (EC 4.1.1.49; PEPCARBOXYKIN-RXN)
   enzyme: phosphoenolpyruvate carboxykinase (ATP), encoded by pck (b3403); cofactors: Mg2+; activated by Ca2+, Ca2+ (allosteric); inhibited by phosphoenolpyruvate, ATP; Km ADP 50 µM, ATP 60 µM, oxaloacetate 670 µM, phosphoenolpyruvate 70 µM, phosphoenolpyruvate 500 µM, phosphoenolpyruvate 8000 µM; evidence: experimental, PMID 6986370. Note: Although early studies reported inhibition of the enzyme by NADH [PMID 4388616, 175900], this was found to be due to contamination of the partially purified enzyme preparation by malate dehydrogenase and interference with the colorimetric assay reaction [PMID 6986370].  The enyzme was initially purified from E. coli B [PMID 4388616, 175900, 6991069].
4. NAD+ + (S)-malate => NADH + CO2 + pyruvate (EC 1.1.1.38; 1.1.1.39-RXN)
   enzyme: malate dehydrogenase (oxaloacetate-decarboxylating), encoded by maeA (b1479); cofactors: Mn2+; activated by L-aspartate, L-aspartate (allosteric); inhibited by ATP, coenzyme A (allosteric), oxaloacetate, acetyl-CoA (allosteric), (S)-malate (uncompetitive), NAD+ (uncompetitive); Km NAD+ 270 µM, NADP+ 1000 µM, NAD+ 68.8 µM, (S)-malate 660 µM, pyruvate 2590 µM, (S)-malate 420 µM, pyruvate 16000 µM, (S)-malate 260 µM, NAD+ 97 µM; kcat NAD+ 57.3 /s, NADP+ 12.4 /s, pyruvate 2.93 /s, NAD+ 82.7 /s, (S)-malate 134.39 /s; evidence: experimental, PMID 27668703, 17215140, 224913, 9212416, 17557829. Note: Many biochemical studies were performed using enzyme purified from E. coli W, e.g. [PMID 4294855, 4390688, 4144085, 4358933, 4616960, 225306], or E. coli B [PMID 4313705].  The reverse reaction, reductive carboxylation of pyruvate to form malate, is the thermodynamically favored direction; however, the kinetic parameters of the enzyme favor the dehydrogenation/decarboxylation direction [PMID 9212416].
5. NADP+ + (S)-malate => NADPH + CO2 + pyruvate (EC 1.1.1.40; MALIC-NADP-RXN)
   enzyme: malate dehydrogenase, encoded by maeB (b2463); cofactors: Mg2+, Mn2+; activated by ammonium, L-aspartate, acetyl phosphate, L-glutamate, K+, β-D-glucose 6-phosphate; inhibited by NADP+, cyclic-AMP (allosteric), Zn2+, oxaloacetate (allosteric), fumarate, NADH (allosteric), acetyl-CoA (allosteric), meso-tartrate (competitive), malonate (competitive), 2-hydroxymalonate (competitive), glutarate (competitive), NAD+ (allosteric), NADP+ (allosteric); Km pyruvate 6210 µM, NADP+ 211 µM, (S)-malate 37000 µM, (S)-malate 3410 µM, NADP+ 41.5 µM; kcat pyruvate 0.38 /s, NADP+ 66.6 /s; evidence: experimental, PMID 4385340, 17557829, 22068497, 11092847, 7016178, 4388614, 29107627, 32485238. Note: The kinetics of the reaction is sigmoidal; the Hill coefficient is 1.42 for K0.5,malate. The kcat, forward/kcat, reverse is 175.2 [PMID 17557829]. Acetyl-CoA inhibits the reaction with a Ki of 43 µM [PMID 32485238].  At pH 5, the enzyme can decarboxylate oxaloacetate, while at pH 7.5, oxaloacetate acts as an inhibitor. This oxaloacetate decarboxylase activity is inhibited by NADP+ [PMID 4388614].  The enzyme was also purified from E. coli W [PMID 5340656, 4390688, 36376].
6. H2O + pyruvate + ATP <=> 2 H+ + phosphate + phosphoenolpyruvate + AMP (EC 2.7.9.2; PEPSYNTH-RXN)
   enzyme: phosphoenolpyruvate synthetase, encoded by ppsA (b1702); cofactors: Mg2+; inhibited by p-hydroxymercuribenzoate, phosphoenolpyruvate, oxalate, 2-oxoglutarate, ADP, fluoride, AMP, oxaloacetate; Km phosphate 10400 µM, pyruvate 83 µM, ATP 28 µM; evidence: experimental, PMID 5322808, 4383555, 4383554, 2986676, 4572512, 4572511, 4319237, 4860971. Note: Only the enzyme from E. coli B has been biochemically characterized [PMID 2986676, 5322808, 4383554, 4572511, 4572512, 4319237, 4319238, 16880, 4293109, 4860971]. The sequences of the E. coli B and K-12 enzymes are 99% identical.  The pH optimum in vitro is 8.4 in the PEP forming direction. At pH 6.8 pyruvate is formed [PMID 4293109]. The enzyme utilized 3-fluoropyruvate, but at a much slower rate.
   follows step 4
7. phosphoenolpyruvate + H2O <=> 2-phospho-D-glycerate (EC 4.2.1.11; 2PGADEHYDRAT-RXN)
   enzyme: enolase, encoded by eno (b2779); cofactors: Mg2+; inhibited by fluoride; Km 2-phospho-D-glycerate 100 µM; evidence: experimental, PMID 11676541. Note: The data from [PMID 4942326] are for the E. coli B enzyme. Fluoride inhibition occurs in the presence of phosphate. EDTA caused an irreversible loss of enolase activity, suggesting destabilization of the enzyme in the absence of Mg2+ [PMID 4942326].
   follows step 3
8. 2-phospho-D-glycerate <=> 3-phospho-D-glycerate (EC 5.4.2.12; 3PGAREARR-RXN)
   enzyme: 2,3-bisphosphoglycerate-independent phosphoglycerate mutase, encoded by gpmM (b3612); cofactors: Mn2+; Km 2-phospho-D-glycerate 97 µM, 3-phospho-D-glycerate 210 µM; evidence: experimental, PMID 4932978, 10437801, 21187861. Note: The kcat and Km values in the forward and reverse directions have been measured [PMID 10437801].
9. 3-phospho-D-glycerate + ATP <=> 1,3-bisphospho-D-glycerate + ADP (EC 2.7.2.3; PHOSGLYPHOS-RXN)
   enzyme: phosphoglycerate kinase, encoded by pgk (b2926); cofactors: Mg2+; activated by 3-phospho-D-glycerate, ATP; evidence: experimental, PMID 4932978, 367367. Note: MgATP is the phosphate donor in for 3-phospho-D-glycerate [PMID 367367].
10. H+ + 1,3-bisphospho-D-glycerate + NADH <=> D-glyceraldehyde 3-phosphate + phosphate + NAD+ (EC 1.2.1.12; GAPOXNPHOSPHN-RXN)
   enzyme: glyceraldehyde-3-phosphate dehydrogenase, encoded by gapA (b1779); activated by arsenate; inhibited by iodoacetate; Km D-glyceraldehyde 3-phosphate 890 µM, NAD+ 45 µM, phosphate 530 µM; evidence: experimental, PMID 10190977. Note: The pH optimum was 8.8 in sodium pyrophosphate buffer, and 8.0 in Tris-chloride or triethanolamine-chloride buffer [PMID 4326214]. The enzyme shows esterase activity with p-nitrophenyl acetate as substrate. The esterase activity is inhibited by AMP, ADP and ATP [PMID 4326214].  The enzyme is inhibited by various dihydropyrazine derivatives and the inhibition can be reversed by several sulfhydryl compounds [PMID 20190396].
11. glycerone phosphate + D-glyceraldehyde 3-phosphate <=> fructose 1,6-bisphosphate (EC 4.1.2.13; F16ALDOLASE-RXN)
   enzyme: fructose-bisphosphate aldolase, encoded by fbaB (b2097); activated by citrate, 2-oxoglutarate, sn-glycerol 3-phosphate, phosphoenolpyruvate; inhibited by borohydride (irreversible), borohydride, glycerone phosphate; Km fructose 1,6-bisphosphate 20 µM; kcat fructose 1,6-bisphosphate 0.216667 /s; evidence: experimental, PMID 9531482. Note: Reduction by borohydride in the presence of fructose 1,6-bisphosphate or dihydroxyacetone phosphate irreversibly inhibits the enzyme. EDTA is not a inhibitor. Activation by several compounds tested was strongly pH-dependent. Fructose 1-phosphate is slowly cleaved and is not affected by activator compounds [PMID 348198].  The enzymes described in [PMID 4198624, 348198] refer to E. coli Crookes' strain.
   enzyme: fructose bisphosphate aldolase, encoded by fbaA (b2925); cofactors: Zn2+; activated by K+, ammonium; inhibited by Ni2+, EDTA; Km fructose 1,6-bisphosphate 240 µM; kcat fructose 1,6-bisphosphate 10.3333 /s; evidence: experimental, PMID 6996735, 8436219, 7872790, 8771208. Note: The enzymes described in [PMID 4198624, 417719] were purified from E. coli Crookes' strain.   Activation of the E. coli enzyme by NH4+ or K+ was cited in [PMID 8836102] as a personal communication.
   follows step 1
12. fructose 1,6-bisphosphate + H2O => β-D-fructofuranose 6-phosphate + phosphate (EC 3.1.3.11; F16BDEPHOS-RXN; location: periplasmic space (sensu Gram-negative Bacteria), cytosol)
   enzyme: fructose-1,6-bisphosphatase, encoded by glpX (b3925); cofactors: Mn2+; activated by phosphoenolpyruvate; inhibited by phosphate (competitive), Li+, ADP; Km fructose 1,6-bisphosphate 70 µM, fructose 1,6-bisphosphate 35 µM; kcat fructose 1,6-bisphosphate 5.7 /s; evidence: experimental, PMID 10986273, 19073594. Note: Substrate binding shows positive cooperativity, with a Hill coefficient of ~2.0 [PMID 19073594].  In contrast to [PMID 10986273], [PMID 19073594] saw no effect of AMP, ADP, PEP, and glycerol 3-phosphate on enzymatic activity.  The enzyme had low activity toward glucose 1,6-bisphosphate. Non-substrates included ribulose 1,5-bisphosphate, fructose 2,6-bisphosphate, and fructose 1-phosphate. Of several divalent ions tested, only Mn2+ served as cofactor. Activity was stimulated 20% by 20 mM KCl [PMID 19073594].
   enzyme: fructose-1,6-bisphosphatase, encoded by yggF (b2930); cofactors: Mn2+; activated by L-dithiothreitol; inhibited by potassium chloride, Li+, ATP, phosphate; Km fructose 1,6-bisphosphate 100 µM; kcat fructose 1,6-bisphosphate 2.5 /s; evidence: experimental, PMID 19073594. Note: Substrate binding shows positive cooperativity, with a Hill coefficient of ~2.0 [PMID 19073594].  The enzyme had low activity toward glucose 1,6-bisphosphate. Non-substrates included ribulose 1,5-bisphosphate, fructose 2,6-bisphosphate, and fructose 1-phosphate. Of several divalent ions tested, only Mn2+ served as cofactor [PMID 19073594].  Addition of 1 mM dithiothreitol increased the activity 40-50%, whereas 1 mM ATP reduced the activity by 40%. Addition of 1 mM AMP, ADP, PEP, and glycerol 3-phosphate had no significant effect on activity [PMID 19073594].
   enzyme: fructose 1,6-bisphosphatase, encoded by ybhA (b0766); cofactors: Mg2+; Km fructose 1,6-bisphosphate 2400 µM; kcat fructose 1,6-bisphosphate 5.3 /s; evidence: experimental, PMID 16990279, 16889420. Note: The phosphatase and phosphotransferase activities of YbhA toward different sugars and sugar phosphates were demonstrated using enzyme assays and metabolic profiling by capillary electrophoresis-mass spectrometry (CE-MS). Relative to its phosphatase activity, YbhA showed very low phosphotransferase activity as detected by CE-MS assay using glycerol as substrate and inorganic phosphate as donor. Other phosphate donors included the monophosphates AMP, ribose-5-phosphate, and glucose-6-phosphate, whereas nucleotide di- and triphosphates could not act as donor [PMID 16889420].
   enzyme: fructose-1,6-biphosphate phosphatase, encoded by phoA (b0383); evidence: experimental
   enzyme: fructose-1,6-bisphosphatase, encoded by fbp (b4232); cofactors: Mg2+; activated by citrate, sulfate, phosphoenolpyruvate; inhibited by AMP (noncompetitive), β-D-fructose 2,6-bisphosphate (competitive), β-D-glucose 6-phosphate, phosphoenolpyruvate; Km fructose 1,6-bisphosphate 5 µM, fructose 1,6-bisphosphate 15.4 µM; kcat fructose 1,6-bisphosphate 14.6 /s; evidence: experimental, PMID 6312898, 6324777, 11825604, 4302393. Note: The enzyme shows substrate inhibition by fructose1,6-bisphosphate at concentrations above 0.05mM [PMID 6312898].  Values for kinetic parameters were shown to vary with assay protocol [PMID 17314096].
13. β-D-fructofuranose 6-phosphate <=> α-D-glucose 6-phosphate (EC 5.3.1.9; PGLUCISOM-RXN)
   enzyme: glucose-6-phosphate isomerase, encoded by pgi (b4025); inhibited by D-gluconate 6-phosphate, phosphoenolpyruvate (competitive); Km β-D-fructofuranose 6-phosphate 200 µM, β-D-fructofuranose 6-phosphate 78 µM, α-D-glucose 6-phosphate 1018 µM; evidence: experimental, PMID 5328748, 1097391, 368027, 17239859, 17307338, 7004378. Note: The equilibrium constant for the reaction is 0.30 [PMID 17239859].  The data from [PMID 7004378] are for E. coli K 10.  Early work suggested that low cellular pH inhibits the phosphoglucose isomerase reaction [PMID 14249126].
   enzyme: glucose-6-phosphate isomerase, encoded by kduI (b2843); evidence: experimental, PMID 32179131. Note: The equilibrium constant ([F6P]eq/[G6P]eq) is 0.32 [PMID 32179131].

Genes (23): tpiA, mdh, pck, maeA, maeB, ppsA, eno, gpmM, pgk, gapA, fbaB, fbaA, glpX, yggF, ybhA, phoA, fbp, pgi, kduI, yigL, yidA, hxpA, ybiV

Identifier: GLUCONEO-PWY
Pathway class: Gluconeogenesis
Linked pathways: β-D-fructofuranose 6-phosphate -> D-fructofuranose PTS permease
Evidence: experimental
References: PMID 8226637, 16670087, 12655459, 16102602

Summary:
Escherichia coli uses gluconeogenesis to synthesize glucose 6-phosphate from non-carbohydrate carbon substrates when sufficient amounts of exogenous glucose or other sugars are unavailable for transport into the cell. Carbon sources for gluconeogenesis include 3-carbon compounds such as pyruvate, (S)-lactate and glycerol, or intermediates of the TCA cycle such as (S)-malate, and oxaloacetate. The glucose 6-phosphate end product of gluconeogenesis is a precursor of glycogen and various sugars used in the biosynthesis of cell surface structures. Several important intermediates synthesized during gluconeogenesis, fructose 6-phosphate phosphoenolpyruvate (PEP) and 3-phosphoglycerate, also serve as biosynthetic precursors. For example see pathways glycogen biosynthesis I (from ADP-D-Glucose), UDP-N-acetyl-D-glucosamine biosynthesis I, 3-dehydroquinate biosynthesis I, and L-serine biosynthesis.

In E. coli the gluconeogenesis pathway is essentially a reversal of glycolysis and requires energy input in the form of ATP and NADH(H+) to produce the 6-carbon molecule glucose 6-phosphate from 3- or 4-carbon precursors. During gluconeogenesis two enzyme activities catalyze irreversible reactions that enable the glycolysis pathway to flow in the opposite direction to produce glucose 6-phosphate. These uniquely gluconeogenic enzymes are fructose 1,6-bisphosphatase EC 3.1.3.11, and pyruvate, water dikinase (also known as PEP synthetase) EC 2.7.9.2. Their unidirectionally opposite counterparts in the glycolysis pathway are 6-phosphofructokinase EC 2.7.1.11 and pyruvate kinase EC 2.7.1.40, respectively (see pathway glycolysis I (from glucose 6-phosphate)).

The gluconeogenesis pathway enzymes fructose 1,6-bisphosphatase and PEP synthetase, along with PEP carboxykinase and the malic enzymes encoded by maeA and maeB, catalyze anaplerotic reactions, defined as those that replenish pools of metabolic intermediates. The first committed step of gluconeogenesis is the formation of PEP. This is catalyzed by PEP carboxykinase encoded by pck, or PEP synthetase encoded by ppsA, both in physiologically unidirectional reactions. These enzymes exert control over gluconeogenic growth on different carbon sources [PMID 8226637]. During growth on acetate approximately 60% of PEP is generated from pyruvate; during growth on pyruvate nearly 100% of PEP is generated from pyruvate; this large PEP to pyruvate flux is supported interchangeably and exclusively by PpsA and PTS enzyme I [PMID 28128209].

To meet the cell's energy needs under various conditions, coordinate regulation of gluconeogeneis and glycolysis is necessary [PMID 12655459]. For example, at the protein level the presence of pyruvate protects PEP synthetase from inactivation by regulatory protein PSRP [PMID 20044937]. The fructose 1,6-bisphosphatase isozyme encoded by fbp is allosterically regulated, being activated by PEP and inhibited by AMP [PMID 16670087]. At the transcriptional level genes glpX, yggF, ppsA, pck and glk have been identified as targets for the transcription factor CRP which is activated by cAMP in the absence of glucose and has a major role in the switch between glycolysis and gluconeogenesis [PMID 21673794]. The carbon storage regulator CsrA was found to exert reciprocal effects on glycolysis which is positively regulated, versus gluconeogenesis and glycogen biosynthesis which are negatively regulated by this protein [PMID 7493933].

Review: [PMID 16102602]
